Pregnenolone sulfate (cpd18027) in ModelSEED biochemistry

formula C21H31O5S, charge -1; SMILES CC(=O)[C@H]1CC[C@H]2[C@@H]3CC=C4C[C@@H](OS(=O)(=O)[O-])CC[C@]4(C)[C@H]3CC[C@]12C; InChIKey DIJBBUIOWGGQOP-QGVNFLHTSA-M

Synonyms: (3beta)-20-oxopregn-5-en-3-yl sulfate; 20-oxopregn-5-en-3beta-yl sulfate; 3beta-Hydroxypregn-5-en-20-one sulfate

KEGG C18044; MetaCyc CPD-21809; ChEBI 133000; BiGG prgnlones

Formed in:
- 3-phosphoadenylylsulfate + Pregnenolone <=> Adenosine 3-5-bisphosphate + H+ + Pregnenolone sulfate (rxn14214, EC 2.8.2.14, 2.8.2.2)
Consumed in:
- H2O + Pregnenolone sulfate => Sulfate + H+ + Pregnenolone (rxn14238, EC 3.1.6.2)
- O2 + Pregnenolone sulfate + Reduced flavin <=> H2O + H+ + Flavin + 17-alpha-hydroxypregnenolone sulfate (rxn58737)